Protein: Gria1 (glutamate receptor, ionotropic, AMPA1 (alpha 1))
Species: Mus musculus
Database: PhosphoSitePlus regulatory sites
Protein type: Channel, calcium; Channel, ligand-gated; Membrane protein, integral; Membrane protein, multi-pass
UniProt: P23818

Modified sites with a known effect (7):
- S836 phosphorylation: CYKSRSEsKRMKGFC | function: intracellular localization | PMID 19004011
- S849 phosphorylation: FCLIPQQsINEAIRT | function: activity, induced; molecular association, regulation; receptor desensitization, altered; intracellular localization; receptor internalization, altered; receptor recycling, altered; phosphorylation | process: neural plasticity; signaling pathway regulation | protein binding: NMDAR1 (induced) | PMID 12628184; 17360685; 17689977; 17880895; 17923095; 18455244; 21483826; 21516102; 24038144; 33526688
- T856 phosphorylation: SINEAIRtSTLPRNS | function: activity, induced | note: synaptic plasticity | PMID 17689977
- S857 phosphorylation: INEAIRTsTLPRNSG | function: activity, induced | note: synaptic plasticity | PMID 17689977
- T858 phosphorylation: NEAIRTStLPRNSGA | function: activity, induced; activity, inhibited; phosphorylation | note: inhibits S863 phosphorylation;  inhibits channel activity; synaptic plasticity | PMID 17689977; 24706758
- S863 phosphorylation: TSTLPRNsGAGASGG | function: activity, induced; protein stabilization; receptor desensitization, altered; intracellular localization; receptor internalization, altered; receptor recycling, altered; phosphorylation | process: neural plasticity | PMID 12628184; 17689977; 17880895; 17923095; 19892736; 19906877; 21483826; 21738458; 24706758; 33979625; 34642320; 34664085
- K886 ubiquitylation: VVSQDFPkSMQSIPC | function: protein degradation; receptor internalization, inhibited | note: regulation of Nedd4-2 mediated spontaneous neuronal activity and seizure susceptibility | PMID 28212375
